diniconazole
organism not stated, Comparative Toxicogenomics Database, MeSH C049346

Diniconazole results in decreased expression of:
- CCL2, KDR (PMID 21788198)

Diniconazole affects the expression of:
- PLAUR, SERPINE1 (PMID 21788198)
